Possible Homo sapiens genes, matched automatically to the figure's text: MAP2K2, PIK3CA, IGF1, MAPK3, HIF1A, ARNT, IGF1R, MAP2K1, VEGFA, MAPK1, AKT3, AKT1, PIK3CD, PIK3R5, PIK3R3, PIK3R4, PGF, PIK3CG, AKT2, VEGFB, VEGFC, VEGFD, PIK3CB, PIK3R6

Caption: Molecular mechanisms by which curcumin regulates the IGF-1R signaling pathway and the expression of VEGF in HepG2 cells under CoCl2-induced hypoxia. The arrow and blocked arrow (no arrowhead) indicate stimulation and inhibition, respectively. The dotted arrow indicates the translocation of HIF-1α and HIF-1β. The dotted blocked arrow indicates the potential effects of curcumin not directly examined in the present study. It was concluded that curcumin may suppress the expression of HIF-1 and VEGF by targeting IGF-1R or its downstream signaling pathways. VEGF, vascular endothelial growth factor; HIF-1α, hypoxia-inducible factor-1α; HIF-1β, hypoxia-inducible factor-1β; IGF-1, insulin-like growth factor-1; IGF-1R, insulin-like growth factor-1 receptor; PI3K, phosphoinositide-3-kinase; Akt, protein kinase B; MEK, mitogen-activated protein kinase-Erk kinase; Erk, extracellular signal-regulated kinase.
Paper: Effect of curcumin on vascular endothelial growth factor in hypoxic HepG2 cells via the insulin-like growth factor 1 receptor signaling pathway. Yihui Chen, et al. Exp Ther Med. 2018 Mar;15(3):2922-2928. PMC5867490, F5
Pathway figure: Curcumin regulates the IGF-1R signaling pathway and the expression of VEGF
